Reaction: 2 a reduced ferredoxin [iron-sulfur] cluster + 2 H(+) + O2 + 1-linoleoyl-2-(3E)-hexadecenoyl-phosphatidylglycerol = 2 an oxidized ferredoxin [iron-sulfur] cluster + 1-alpha-linolenoyl-2-(3E)-hexadecenoyl-phosphatidylglycerol + 2 H2O
Mass and charge balanced.
Compounds:
- a reduced ferredoxin [iron-sulfur] cluster (MNXM169; metacycM:Reduced-ferredoxins), Fe2S2*8, charge 1, SMILES [*][*][Fe+2]1([*][*])[S-2][Fe+3]([*][*])([*][*])[S-2]1
- H(+) (MNXM1; mnx:PROTON), H, charge 1, SMILES [H+]
- O2 (MNXM735438; chebi:15379), O2, charge 0, SMILES O=O
- 1-linoleoyl-2-(3E)-hexadecenoyl-phosphatidylglycerol (MNXM7979; metacycM:CPD-2185), C40H72O10P, charge -1, SMILES CCCCC/C=C\C/C=C\CCCCCCCC(=O)OC[C@H](COP(=O)([O-])OC[C@@H](O)CO)OC(=O)C/C=C/CCCCCCCCCCCC
- an oxidized ferredoxin [iron-sulfur] cluster (MNXM178; metacycM:Oxidized-ferredoxins), Fe2S2*8, charge 2, SMILES [*][*][Fe+3]1([*][*])[S-2][Fe+3]([*][*])([*][*])[S-2]1
- 1-alpha-linolenoyl-2-(3E)-hexadecenoyl-phosphatidylglycerol (MNXM9576; metacycM:CPD-2186), C40H70O10P, charge -1, SMILES CC/C=C\C/C=C\C/C=C\CCCCCCCC(=O)OC[C@H](COP(=O)([O-])OC[C@@H](O)CO)OC(=O)C/C=C/CCCCCCCCCCCC
- H2O (WATER; mnx:WATER), H2O, charge 0, SMILES [H]O[H]

The same reaction in each source database:
- MetaCyc: 1-linoleoyl-2-(3E)-hexadecenoyl-phosphatidylglycerol + dioxygen + 2 a reduced ferredoxin [iron-sulfur] cluster + 2 H+ => 1-alpha-linolenoyl-2-(3E)-hexadecenoyl-phosphatidylglycerol + 2 H2O + 2 an oxidized ferredoxin [iron-sulfur] cluster

Names: sn-2 acyl-lipid omega-3 desaturase (ferredoxin)
EC numbers: 1.14.19.35 (sn-2 acyl-lipid omega-3 desaturase (ferredoxin))
Source identifiers: MetaCyc RXN-1727
MetaNetX MNXR120798
